Caption: (A) PAGE results: TNFalpha signalling is a top enriched pathway across 8 Crohn’s disease dataset comparisons of disease versus normal. (B) KEGG pathway highlight of the upregulated TNF pathway showing central role for TNF and downstream consequences on chemokines and cytokines.
Paper: OmicsView: Omics data analysis through interactive visual analytics. Fergal Casey, et al. Comput Struct Biotechnol J. 2022;20:1277-1285. PMC8924308, F3
Pathway figure: OmicsView: Omics data analysis through interactive visual analytics
